MNXR122197: RXN-8239.c

Reaction: S-adenosyl-L-homocysteine + trans-Methylbixin + H(+) = beta-Bixin + S-adenosyl-L-methionine
Mass and charge balanced.
Compounds:
- S-adenosyl-L-homocysteine (MNXM1102167; chebi:57856), C14H20N6O5S, charge 0, SMILES NC1=NC=NC2=C1N=CN2[C@@H]1O[C@H](CSCC[C@H]([NH3+])C(=O)[O-])[C@@H](O)[C@H]1O
- trans-Methylbixin (MNXM16371; chebi:176013), C26H32O4, charge 0, SMILES COC(=O)/C=C/C(C)=C/C=C/C(C)=C/C=C/C=C(C)/C=C/C=C(C)/C=C/C(=O)OC
- H(+) (MNXM1; mnx:PROTON), H, charge 1, SMILES [H+]
- beta-Bixin (MNXM1107696; chebi:175964), C25H30O4, charge 0, SMILES COC(=O)/C=C/C(C)=C/C=C/C(C)=C/C=C/C=C(C)/C=C/C=C(C)/C=C/C(=O)O
- S-adenosyl-L-methionine (MNXM1363767; chebi:59789), C15H23N6O5S, charge 1, SMILES C[S+](CC[C@H]([NH3+])C(=O)[O-])C[C@H]1O[C@@H](N2C=NC3=C2N=CN=C3N)[C@H](O)[C@@H]1O
EC numbers: 2.1.1; 2.1.1.-

The same reaction in each source database:
- MetaCyc RXN-8239: S-adenosyl-L-methionine + bixin => bixin dimethyl ester + S-adenosyl-L-homocysteine
- ModelSEED rxn24717 (RXN-8239.c): S-Adenosyl-L-methionine + Bixin = S-Adenosyl-homocysteine + bixin dimethyl ester
